Ligand: Dkk1
Organism: Mus musculus
Protein name: Dickkopf-related protein 1

Receptors in cell-cell communication lists:
- Lrp5 (Low-density lipoprotein receptor-related protein 5): listed by Baccin 2020, Cain 2020, CellTalkDB, ConnectomeDB2025, LIANA mouse consensus, NicheNet v1, OmniPath ligrecextra, Skelly 2018, Yuzwa 2016; inferred from the human pair; predicted; inhibition; secreted ligand; curators' verdict: correct; PMID 28332354, 20439124, 11448771, 11516963, 16307379, 33961781, 18786602, 19101658
- Kremen1 (Kremen protein 1): listed by Baccin 2020, Cain 2020, CellTalkDB, ConnectomeDB2025, LIANA mouse consensus, NicheNet v1, OmniPath ligrecextra, Skelly 2018; stimulation; secreted ligand; curators' verdict: correct; PMID 12050670, 26206087, 27524201, 12527209, 17804805, 23331499
- Kremen2 (Kremen protein 2): listed by Baccin 2020, Cain 2020, CellTalkDB, ConnectomeDB2025, LIANA mouse consensus, NicheNet v1, OmniPath ligrecextra, Skelly 2018; stimulation; secreted ligand; curators' verdict: not expressed; PMID 12050670, 16307379, 12527209, 23331499, 18786602, 19101658
- Lrp6 (Low-density lipoprotein receptor-related protein 6): listed by Baccin 2020, Cain 2020, CellTalkDB, ConnectomeDB2025, LIANA mouse consensus, NicheNet v1, Skelly 2018, Yuzwa 2016; inferred from the human pair; secreted ligand; curators' verdict: correct; PMID 18505732, 11448771, 11357136, 11433302, 20093360
- Lrp4 (Low-density lipoprotein receptor-related protein 4): listed by ConnectomeDB2025, LIANA mouse consensus; inferred from the human pair; PMID 19936252
- A0A0N4SUL9: listed by OmniPath ligrecextra; stimulation; PMID 11357136, 19339249, 29925589, 21984209, 12527209, 11448771, 21071413, 22000856, 33961781, 11516963, 27524201, 21944579, 28052259, 18988627, 23331499
- Ckap4 (Cytoskeleton-associated protein 4): listed by ConnectomeDB2025; inferred from the human pair; PMID 27322059
- Kit (Mast/stem cell growth factor receptor Kit): listed by NicheNet v1; predicted
- Q8BQD1: listed by OmniPath ligrecextra; inhibition; PMID 11448771, 17804805, 22807036
- Wnt1 (Proto-oncogene Wnt-1): listed by OmniPath ligrecextra; inhibition; PMID 11448771, 17804805, 22807036
- Wnt10a (Protein Wnt-10a): listed by OmniPath ligrecextra; inhibition; PMID 11448771, 17804805, 22807036
- Wnt10b (Protein Wnt-10b): listed by OmniPath ligrecextra; inhibition; PMID 11448771, 17804805, 22807036
- Wnt16 (Protein Wnt-16): listed by OmniPath ligrecextra; inhibition; PMID 11448771, 17804805, 22807036
- Wnt2 (Protein Wnt-2): listed by OmniPath ligrecextra; inhibition; PMID 11448771, 17804805, 22807036
- Wnt2b (Protein Wnt-2b): listed by OmniPath ligrecextra; inhibition; PMID 11448771, 17804805, 22807036
- Wnt3 (Proto-oncogene Wnt-3): listed by OmniPath ligrecextra; inhibition; PMID 11448771, 17804805, 22807036
- Wnt3a (Protein Wnt-3a): listed by OmniPath ligrecextra; inhibition; PMID 19339249, 11448771, 17804805, 22807036
- Wnt4 (Protein Wnt-4): listed by OmniPath ligrecextra; inhibition; PMID 11448771, 17804805, 22807036
- Wnt6 (Protein Wnt-6): listed by OmniPath ligrecextra; inhibition; PMID 11448771, 17804805, 22807036
- Wnt7a (Protein Wnt-7a): listed by OmniPath ligrecextra; inhibition; PMID 11448771, 17804805, 22807036
- Wnt7b (Protein Wnt-7b): listed by OmniPath ligrecextra; inhibition; PMID 11448771, 17804805, 22807036
- Wnt8a (Protein Wnt-8a): listed by OmniPath ligrecextra; inhibition; PMID 11448771, 17804805, 22807036
- Wnt9a (Protein Wnt-9a): listed by OmniPath ligrecextra; inhibition; PMID 11448771, 17804805, 22807036
- Wnt9b (Protein Wnt-9b): listed by OmniPath ligrecextra; inhibition; PMID 11448771, 17804805, 22807036